MNXR168474: reaction in the MetaNetX namespace

Reaction: 2-hydroxyhexadecanoyl-CoA (MNXM101118) + diphosphate (MNXM11) + AMP (MNXM728294) = 2-hydroxyhexadecanoate (MNXM1106765) + ATP (MNXM3) + CoA (MNXM727276)
Mass and charge balanced.
Compounds:
- 2-hydroxyhexadecanoyl-CoA (MNXM101118; chebi:74115), C37H62N7O18P3S, charge -4, SMILES CCCCCCCCCCCCCCC(O)C(=O)SCCNC(=O)CCNC(=O)[C@H](O)C(C)(C)COP(=O)([O-])OP(=O)([O-])OC[C@H]1O[C@@H](N2C=NC3=C2N=CN=C3N)[C@H](O)[C@@H]1OP(=O)([O-])[O-]
- diphosphate (MNXM11; chebi:33019), HO7P2, charge -3, SMILES [H]OP(=O)([O-])OP(=O)([O-])[O-]
- AMP (MNXM728294; chebi:456215), C10H12N5O7P, charge -2, SMILES NC1=NC=NC2=C1N=CN2[C@@H]1O[C@H](COP(=O)([O-])[O-])[C@@H](O)[C@H]1O
- 2-hydroxyhexadecanoate (MNXM1106765; chebi:65097), C16H31O3, charge -1, SMILES CCCCCCCCCCCCCCC(O)C(=O)[O-]
- ATP (MNXM3; chebi:30616), C10H12N5O13P3, charge -4, SMILES NC1=NC=NC2=C1N=CN2[C@@H]1O[C@H](COP(=O)([O-])OP(=O)([O-])OP(=O)([O-])[O-])[C@@H](O)[C@H]1O
- CoA (MNXM727276; chebi:57287), C21H32N7O16P3S, charge -4, SMILES CC(C)(COP(=O)([O-])OP(=O)([O-])OC[C@H]1O[C@@H](N2C=NC3=C2N=CN=C3N)[C@H](O)[C@@H]1OP(=O)([O-])[O-])[C@@H](O)C(=O)NCCC(=O)NCCS

The same reaction in each source database:
- Rhea 44204: 2-hydroxyhexadecanoate + ATP + CoA = 2-hydroxyhexadecanoyl-CoA + AMP + diphosphate
